Organism: Pseudomonas aeruginosa PAO1
Location: Periplasmic
Specific function: carboxylic ester hydrolase activity

Protein: probable esterase (PA1047)